4-methylumbelliferyl heptanoate
Homo sapiens, Comparative Toxicogenomics Database, MeSH C054268

Interactions in context:
- CES1 protein binds to and results in increased hydrolysis of 4-methylumbelliferyl heptanoate (PMID 16282638)
